tRNA modification GTPase MnmE (gene MNME, UniProt Q2GD53, HMDBP13540)

Organism: Ehrlichia sennetsu str. Miyayama
EC: 3.6.-.-
Specific function: Exhibits a very high intrinsic GTPase hydrolysis rate. Involved in the addition of a carboxymethylaminomethyl (cmnm) group at the wobble position (U34) of certain tRNAs, forming tRNA-cmnm(5)s(2)U34.
Domains: MMR_HSR1 (PF01926), TrmE_N (PF10396), MnmE_helical (PF12631)

Associated metabolites:
Formyltetrahydrofolate

Gene Ontology:
Biological process: tRNA modification
Cellular component: cytoplasm
Molecular function: metal ion binding; GTPase activity; GTP binding

References:
PMID 16482227